Target: NIPSNAP1
Organism: Homo sapiens
Identifier: Q9BPW8
Protein name: Protein NipSnap homolog 1

Regulation collected from pathway and interaction resources:
- Binding partners, no direction known: GABARAP [SPIKE; PMID 20562859]; GABARAPL1 [SPIKE; PMID 20562859]; GABARAPL2 [HINT, SPIKE; PMID 17353931, 20562859, 17145710]; MAP1LC3A [SPIKE; PMID 20562859]; MAP1LC3B [SPIKE; PMID 20562859]; RGS2 [HPRD, Lit-BM-17, SPIKE; PMID 16169070, 21900206]; SQSTM1 [HINT, IntAct; PMID 20562859, 35271311]; TBC1D17 [HPRD, SPIKE; PMID 16169070]

Intercellular roles and location: intracellular